Pathway: UMP biosynthesis via salvage pathway
Organism: Proteus mirabilis (strain HI4320)

Class: Pyrimidine metabolism

Sub-pathway: UMP from uracil
Step 1 of 1: Uracil phosphoribosyltransferase, gene upp (PMI1574), UniProt B4EY88, EC 2.4.2.9
  UMP + diphosphate = 5-phospho-alpha-D-ribose 1-diphosphate + uracil [RHEA:13017]
  Cofactors: Mg(2+)
  Regulation: Allosterically activated by GTP.
  Evidence for the pathway: by sequence model

Sub-pathway: UMP from uridine
Step 1 of 1: Uridine kinase, gene udk (PMI0649), UniProt B4ESY8, EC 2.7.1.48
  uridine + ATP = UMP + ADP + H(+) [RHEA:16825]
  cytidine + ATP = CMP + ADP + H(+) [RHEA:24674]
  Location: Cytoplasm
  Evidence for the pathway: by sequence model
